Reaction: (20S)-ginsenoside Rd (MNXM726320) + L-arabinofuranose (MNXM730692) = (20S)-ginsenoside Rc (MNXM731886) + H2O (WATER)
Mass and charge balanced.
Compounds:
- (20S)-ginsenoside Rd (MNXM726320; chebi:67988), C48H82O18, charge 0, SMILES CC(C)=CCC[C@](C)(O[C@@H]1O[C@H](CO)[C@@H](O)[C@H](O)[C@H]1O)[C@H]1CC[C@]2(C)[C@@H]1[C@H](O)C[C@@H]1[C@@]3(C)CC[C@H](O[C@@H]4O[C@H](CO)[C@@H](O)[C@H](O)[C@H]4O[C@@H]4O[C@H](CO)[C@@H](O)[C@H](O)[C@H]4O)C(C)(C)[C@@H]3CC[C@]12C
- L-arabinofuranose (MNXM730692; chebi:6178), C5H10O5, charge 0, SMILES OC[C@@H]1OC(O)[C@H](O)[C@H]1O
- (20S)-ginsenoside Rc (MNXM731886; chebi:77154), C53H90O22, charge 0, SMILES CC(C)=CCC[C@](C)(O[C@@H]1O[C@H](CO[C@@H]2O[C@@H](CO)[C@H](O)[C@H]2O)[C@@H](O)[C@H](O)[C@H]1O)[C@H]1CC[C@]2(C)[C@@H]1[C@H](O)C[C@@H]1[C@@]3(C)CC[C@H](O[C@@H]4O[C@H](CO)[C@@H](O)[C@H](O)[C@H]4O[C@@H]4O[C@H](CO)[C@@H](O)[C@H](O)[C@H]4O)C(C)(C)[C@@H]3CC[C@]12C
- H2O (WATER; mnx:WATER), H2O, charge 0, SMILES [H]O[H]

The same reaction in each source database:
- MetaCyc: ginsenoside Rc + H2O => ginsenoside Rd + L-arabinofuranose
- Rhea: (20S)-ginsenoside Rc + H2O = L-arabinofuranose + (20S)-ginsenoside Rd
- ModelSEED: H2O + ginsenoside Rc = L-Arabinofuranose + ginsenoside Rd

Names: 20-O-multi-glycoside ginsenosidase
EC numbers: 3.2.1.195 (20-O-multi-glycoside ginsenosidase)
Source identifiers: MetaCyc RXN-14597, Rhea 79315, ModelSEED rxn43199
MetaNetX MNXR118789
